Category: PTH
Organism: Homo sapiens
Source: CellChatDB complex, pathway

Members (5):
- PTH, PTH1R, PTH2, PTH2R, PTHLH